TGDS (Homo sapiens): relations recorded in HumanCyc
These relations were computed from reaction records, so a cited paper may support only one of the underlying steps.

TGDS controls consumption of dTDP-alpha-D-glucose(2-) [PMID 12477932].
TGDS controls production of dTDP-4-dehydro-6-deoxy-alpha-D-glucose(2-) [PMID 12477932].